Organism: Anaeromyxobacter dehalogenans (strain ATCC BAA-258 / DSM 21875 / 2CP-1)

Sub-pathway: glycine from L-serine
Step 1 of 1: Serine hydroxymethyltransferase, gene glyA (A2cp1_2928), UniProt B8JEW9, EC 2.1.2.1
  (6R)-5,10-methylene-5,6,7,8-tetrahydrofolate + glycine + H2O = (6S)-5,6,7,8-tetrahydrofolate + L-serine [RHEA:15481]
  Cofactors: pyridoxal 5'-phosphate
  Location: Cytoplasm
  Function: Catalyzes the reversible interconversion of serine and glycine with tetrahydrofolate (THF) serving as the one-carbon carrier. This reaction serves as the major source of one-carbon groups required for the biosynthesis of purines, thymidylate, methionine, and other important biomolecules. Also exhibits THF-independent aldolase activity toward beta-hydroxyamino acids, producing glycine and aldehydes, via a retro-aldol mechanism.
  Evidence for the pathway: by sequence model

Pathway: glycine biosynthesis (amino-acid biosynthesis) in Anaeromyxobacter dehalogenans (strain ATCC BAA-258 / DSM 21875 / 2CP-1).
